Module: DcuS-DcuR (C4-dicarboxylate metabolism) two-component regulatory system
KEGG module M00488
Type: Functional set Pathway ko02020 Brite ko02022 Comment Signal: C4-dicarboxylates [CPD: C00049 C00122 C00149 C00042 ] Reference module
This entry has been withdrawn from the current release.

Required orthologs, block by block
1) two-component system, CitB family, sensor histidine kinase DcuS (dcuS, K07701) Genes: E. coli dcuS.
2) two-component system, CitB family, response regulator DcuR (dcuR, K07703) Genes: E. coli dcuR.

Logical definition
K07701 K07703
